# 6-phosphofructokinase, L4 homotetramer
Organism: Rattus norvegicus
Complex Portal accession: CPX-2051
Also called: Phosphofructokinase, liver-type homotetramer; PFK-L4; 6-phosphofructokinase; phosphofructokinase; phosphohexokinase; 6PF-1-K; Pfk-1; PFK
Assembly: Homotetramer

Catalyzes the phosphorylation of fructose 6-phosphate to fructose 1,6-bisphosphate in the presence of MgATP, the first irreversible step for glycolysis. Predominant form in the liver.

Properties: Inhibited by ATP and citrate; activated by glucose 1,6 diphosphate.

Gene Ontology: 6-phosphofructokinase complex (GO:0005945); 6-phosphofructokinase activity (GO:0003872); glycolytic process (GO:0006096)

Components:
Pfkl (ATP-dependent 6-phosphofructokinase, liver type, UniProt P30835), 4 copies

EC: 2.7.1.11
Evidence: biological system reconstruction evidence based on orthology evidence used in manual assertion (ECO:0005544)
References: PMID 11949936